Organism: Parvibaculum lavamentivorans (strain DS-1 / DSM 13023 / NCIMB 13966)

Member: Bifunctional protein FolD, gene folD (Plav_1372), UniProt A7HSV9, EC 1.5.1.5, 3.5.4.9
  (6R)-5,10-methylene-5,6,7,8-tetrahydrofolate + NADP(+) = (6R)-5,10-methenyltetrahydrofolate + NADPH [RHEA:22812]
  (6R)-5,10-methenyltetrahydrofolate + H2O = (6R)-10-formyltetrahydrofolate + H(+) [RHEA:23700]
  Evidence for the pathway: by sequence model

Pathway: tetrahydrofolate interconversion (one-carbon metabolism) in Parvibaculum lavamentivorans (strain DS-1 / DSM 13023 / NCIMB 13966).
